Glycan: (Gal)2 (GalNAc)1 (GlcNAc)2 (LFuc)1
KEGG glycan G06429

Properties
  Mass: 1098
  Composition: (Gal)2 (GalNAc)1 (GlcNAc)2 (LFuc)1

Cross-references
  CCSD
  GlyTouCan: G75687SF
  JCGGDB: JCGG-STR012462
